Compound: Cytidine 5'-({hydroxy[(S)-2-hydroxypropyl]phosphonoyl}phosphate)
KEGG compound C22217
Also called: (2S)-HPP-CMP

## Properties
  Formula: C12H21N3O11P2
  Exact mass: 445.0651
  Mol weight: 445.2562

## Reactions
  2 S-Adenosyl-L-methionine + Cytidine 5'-{[hydroxy(2-hydroxyethyl)phosphonoyl]phosphate} + Reduced acceptor <=> S-Adenosyl-L-homocysteine + 5'-Deoxyadenosine + L-Methionine + Cytidine 5'-({hydroxy[(S)-2-hydroxypropyl]phosphonoyl}phosphate) + Acceptor (R12497, EC 2.1.1.308)
  Cytidine 5'-({hydroxy[(S)-2-hydroxypropyl]phosphonoyl}phosphate) + H2O <=> (S)-2-Hydroxypropylphosphonate + CMP (R12499, EC 3.6.1.-)
  Methylcobalamin + Cytidine 5'-{[hydroxy(2-hydroxyethyl)phosphonoyl]phosphate} + S-Adenosyl-L-methionine <=> Vitamin B12 + Cytidine 5'-({hydroxy[(S)-2-hydroxypropyl]phosphonoyl}phosphate) + 5'-Deoxyadenosine + L-Methionine (R13410, EC 2.1.1.308)

## Pathways
  Biosynthesis of various antibiotics (map00998)
  Metabolic pathways (map01100)
  Biosynthesis of secondary metabolites (map01110)

## Modules
  Fosfomycin biosynthesis, phosphoenolpyruvate => fosfomycin (M00903)

## Cross-references
  PubChem: 405226408
